Schematic overview of the mechanisms involved in PKG-induced regulation of L-type CaV channel activity and insulin secretion
Regulation of L-type CaV1.3 channel activity and insulin secretion by the cGMP-PKG signaling pathway. Alejandro Sandoval, et al. Cell Calcium. ;66:1-9. PMC5776030, F7

Schematic overview of the mechanisms involved in PKG-induced regulation of L-type CaV channel activity and insulin secretion. A) The L-type channel complex is composed of the pore-forming CaV α1 and auxiliary subunits (CaV α2 δ, CaV β, and CaV γ). The pore-forming CaV α1 subunits consist of four transmembrane domains (I–IV) and the linker joining II and III encompasses the putative PKG phosphorylation sites (S793 and S860). B) NO is synthesized by the enzyme NO synthase (NOS) through the oxidation of L-arginine to NO and L-citrulline, with the assistance of cofactors. NO endogenously produced by NOS or released from exogenously applied NO donors (sodium nitroprusside, SNP) activates NO-sensitive guanylate cyclase (GC) leading to increased synthesis of cGMP which activates PKG. The protein kinase catalyzes the phosphorylation of the L-type CaV channels which cause a decrease in Ca2+ influx through the cell membrane resulting in reduced release of insulin in RIN-m5F cells. The inhibitory action of PKG is blocked by the selective inhibitor KT-5823 and terminated by protein phosphatases (PPh). Calyculin A, is a serine/threonine phosphatase inhibitor.
